A compound

## Properties
* Formula: C13H10N4O5. C6H8N2O
* Exact mass: 426.1288
* Mol weight: 426.38

This compound is Nicarbazin.
KEGG compound C18389

## Cross-references
* CAS: 330-95-0
* PubChem: 124489063
